A human gene variant entry

Variations
* mutations; OmimVar: 125485

Networks
* Integrin signaling (nt06548)

Diseases
* Hereditary dentine disorders (H00432)
* Deafness, autosomal dominant (H00604)
* Dentin dysplasia (H02348)

Name of this variant: DSPP mutation
KEGG variant 1834v1, Homo sapiens
Type: Loss of function
Gene: DSPP  dentin sialophosphoprotein preproprotein

References
* Xiao S et al. Dentinogenesis imperfecta 1 with or without progressive hearing loss is associated with distinct mutations in DSPP. Nat Genet 27:201-4 (2001) doi:10.1038/84848
* Rajpar MH et al. Mutation of the signal peptide region of the bicistronic gene DSPP affects translocation to the endoplasmic reticulum and results in defective dentine biomineralization. Hum Mol Genet 11:2559-65 (2002) doi:10.1093/hmg/11.21.2559
* Alhilou A et al. Dentin dysplasia: diagnostic challenges. BMJ Case Rep 2018:bcr-2017-223942 (2018) doi:10.1136/bcr-2017-223942
* Zhang X et al. A novel DSPP mutation is associated with type II dentinogenesis imperfecta in a Chinese family. BMC Med Genet 8:52 (2007) doi:10.1186/1471-2350-8-52
